Giantsos-Adams2013 - Growth of glycocalyx under static conditions (BioModels MODEL1609100001)

Giantsos-Adams2013 - Growth of glycocalyx under static conditions

This model is described in the article:

Giantsos-Adams KM, Koo AJ, Song S, Sakai J, Sankaran J, Shin JH, Garcia-Cardena G, Dewey CF.
Cell Mol Bioeng 2013 Jun; 6(2): 160-174

Abstract:

The local hemodynamic shear stress waveforms present in an artery dictate the endothelial cell phenotype. The observed decrease of the apical glycocalyx layer on the endothelium in atheroprone regions of the circulation suggests that the glycocalyx may have a central role in determining atherosclerotic plaque formation. However, the kinetics for the cells' ability to adapt its glycocalyx to the environment have not been quantitatively resolved. Here we report that the heparan sulfate component of the glycocalyx of HUVECs increases by 1.4-fold following the onset of high shear stress, compared to static cultured cells, with a time constant of 19 h. Cell morphology experiments show that 12 h are required for the cells to elongate, but only after 36 h have the cells reached maximal alignment to the flow vector. Our findings demonstrate that following enzymatic degradation, heparan sulfate is restored to the cell surface within 12 h under flow whereas the time required is 20 h under static conditions. We also propose a model describing the contribution of endocytosis and exocytosis to apical heparan sulfate expression. The change in HS regrowth kinetics from static to high-shear EC phenotype implies a differential in the rate of endocytic and exocytic membrane turnover.

To the extent possible under law, all copyright and related or neighbouring rights to this encoded model have been dedicated to the public domain worldwide. Please refer to CC0 Public Domain Dedication for more information.
Publication: Heparan Sulfate Regrowth Profiles Under Laminar Shear Flow Following Enzymatic Degradation. | Giantsos-Adams KM, Koo AJ, Song S, Sakai J, Sankaran J, Shin JH, Garcia-Cardena G, Dewey CF Jr | Cellular and molecular bioengineering , 6/ 2013 , Volume 6 , pages: 160-174 , PubMed ID: 23805169 | Department of Mechanical Engineering, Massachusetts Institute of Technology, 77 Massachusetts Avenue, Rm. 3-254, Cambridge, MA 02139 USA ; Department of Mechanical Engineering, Massachusetts Institute of Technology, 77 Massachusetts Avenue, Rm. 3-254, Cambridge, MA 02139 USA. | The local hemodynamic shear stress waveforms present in an artery dictate the endothelial cell phenotype. The observed decrease of the apical glycocalyx layer on the endothelium in atheroprone regions of the circulation suggests that the glycocalyx may have a central role in determining atherosclerotic plaque formation. However, the kinetics for the cells' ability to adapt its glycocalyx to the environment have not been quantitatively resolved. Here we report that the heparan sulfate component of the glycocalyx of HUVECs increases by 1.4-fold following the onset of high shear stress, compared to static cultured cells, with a time constant of 19 h. Cell morphology experiments show that 12 h are required for the cells to elongate, but only after 36 h have the cells reached maximal alignment to the flow vector. Our findings demonstrate that following enzymatic degradation, heparan sulfate is restored to the cell surface within 12 h under flow whereas the time required is 20 h under static conditions. We also propose a model describing the contribution of endocytosis and exocytosis to apical heparan sulfate expression. The change in HS regrowth kinetics from static to high-shear EC phenotype implies a differential in the rate of endocytic and exocytic membrane turnover.

Format: SBML (L2V4)

Annotations: hasProperty (1 statement); Mathematical Modelling Ontology Ordinary differential equation model